Oxsm, 3-oxoacyl-ACP synthase, mitochondrial (Mus musculus)
==========================================================

Lipid-related gene in the LIPID MAPS Proteome Database (LMP002389). Gene ID 71147. UniProt Q9D404.

Synonyms: 4933425A18Rik; C80494
Map Location: 14 A2 14
EC Number: 2.3.1.41
Catalytic Activity: Acyl-[acyl-carrier-protein] + malonyl-[acyl- carrier-protein] = 3-oxoacyl-[acyl-carrier-protein] + CO(2) + [acyl-carrier-protein].
Enzyme Regulation: Inhibited by cerulenin. {ECO:0000250}.
Function: May play a role in the biosynthesis of lipoic acid as well as longer chain fatty acids required for optimal mitochondrial function. {ECO:0000250}.
Pathway: Lipid metabolism; fatty acid biosynthesis.
Similarity: Belongs to the beta-ketoacyl-ACP synthases family. {ECO:0000305}.
Subcellular Location: Mitochondrion {ECO:0000250}.
KEGG pathways: Biotin metabolism; Fatty acid biosynthesis; Fatty acid metabolism
GO function: 3-oxoacyl-[acyl-carrier-protein] synthase activity (ISS)
GO process: acyl-CoA metabolic process (ISS); medium-chain fatty acid biosynthetic process (ISS); short-chain fatty acid biosynthetic process (ISS)
GO component: mitochondrion (ISS)
Domains: 3-oxoacyl-[acyl-carrier-protein] synthase 2; Beta-ketoacyl synthase, C-terminal; Beta-ketoacyl synthase, N-terminal; Beta-ketoacyl synthase, active site; Thiolase-like; Thiolase-like, subgroup